Complexity of the Tumor Microenvironment and Its Role in Acute Lymphoblastic Leukemia: Implications for Therapies
The Complexity of the Tumor Microenvironment and Its Role in Acute Lymphoblastic Leukemia: Implications for Therapies. Carolina Simioni, et al. Front Oncol. 2021;11:673506. PMC8131840, F2

IL-7 signaling pathway. For details, please see the text.

Possible Homo sapiens genes, matched automatically to the figure's text: JAK3, JAK1, PDK1, STAT1, STAT3
Possible Mus musculus genes, matched automatically to the figure's text: ras, Jak3, Jak1, Pdk1, Stat1, Stat3
